MNXR99119: Fatty acyl ACP mitochondrial transport

Reaction: Octadecynoyl ACP n C182ACP [side 1] = Octadecynoyl ACP n C182ACP [side 2]
Mass and charge balanced. Transport between compartments.
Compounds:
- Octadecynoyl ACP n C182ACP (MNXM5248; biggM:ocdcyaACP)

The same reaction in each source database:
- BiGG FA182ACPtm (Fatty acyl ACP mitochondrial transport): Octadecynoyl ACP  n C182ACP  C29H51N2O8PRS [cytosol] = Octadecynoyl ACP  n C182ACP  C29H51N2O8PRS [mitochondrion]
